Organizer and Its Signaling in Embryonic Development
The Organizer and Its Signaling in Embryonic Development. Vijay Kumar, et al. J Dev Biol. 2021 Dec;9(4):47. PMC8628936, F2

Outline of key signaling pathways. (A) Canonical Wnt signaling pathway; on a signal (Wnt) input, Dvl inactivate the destruction complex and releases β-catenin. β-catenin translocates into the nucleus, where it can interact with a transcription factor to regulate the target gene’s expression. (B) Activin/Nodal signaling pathway. Activin and Nodal bind to the same set of receptors that activate the intracellular domain of the receptor and sequentially activate Smad2/3. (C) FGF signaling pathway: depending on the ligand, FGFR activates different types of cytosolic effector proteins. (D) Ca2+signaling pathway: intracellular calcium interacts with a calcium binding protein that activates intracellular protein kinase and ultimately regulates the target gene’s expression via several sets of transcription factors.

Automatic matches of the figure's words to Homo sapiens gene names (unchecked): LRP5, APC, CTNNB1, GSK3B, NODAL, SMAD2, SMAD3, SMAD4, SRC
